Possible Homo sapiens genes, matched automatically to the figure's text: AR, SHBG, SRD5A2

Caption: Genomic androgen receptor pathway.
Paper: The Role of Androgens and Androgen Receptor in Human Bladder Cancer. Elizabeth Martínez-Rojo, et al. Biomolecules. 2021 Apr;11(4):594. PMC8072960, F1
Pathway figure: Androgens and Androgen Receptor in Human Bladder Cancer
